Hnf4a, hepatic nuclear factor 4, alpha (Mus musculus)

Lipid-related gene in the LIPID MAPS Proteome Database (LMP002097). Gene ID 15378. UniProt P49698.

Synonyms: HNF-4; Hnf4; Hnf4alpha; MODY1; Nr2a1; Tcf14
Alternate names: hepatocyte nuclear factor 4-alpha; TCF-14; HNF4 alpha; HNF-4-alpha; HNF4alpha10; HNF4alpha11; HNF4alpha12; Nuclear receptor 2A1; transcription factor 14; transcription factor HNF-4; nuclear receptor subfamily 2 group A member 1
Map Location: 2 H3 2 84.32 cM
Function: Transcriptionally controlled transcription factor. Binds to DNA sites required for the transcription of alpha 1- antitrypsin, apolipoprotein CIII, transthyretin genes and HNF1- alpha. May be essential for development of the liver, kidney and intestine.
Ptm: Acetylation at Lys-458 lowers transcriptional activation by about two-fold. {ECO:0000250}.
Ptm: Phosphorylated on tyrosine residue(s); phosphorylation is important for its DNA-binding activity. Phosphorylation may directly or indirectly play a regulatory role in the subnuclear distribution. Phosphorylation at Ser-313 by AMPK reduces the ability to form homodimers and bind DNA (By similarity). {ECO:0000250}.
Similarity: Belongs to the nuclear hormone receptor family. NR2 subfamily. {ECO:0000305}.
Similarity: Contains 1 nuclear receptor DNA-binding domain. {ECO:0000255 PROSITE-ProRule:PRU00407}.
Subcellular Location: Nucleus.
Subunit: Homodimerization is required for HNF4-alpha to bind to its recognition site. Interacts with PER2. {ECO:0000269 PubMed:20159955}.
KEGG pathways: AMPK signaling pathway; Maturity onset diabetes of the young
Reactome pathways: Nuclear Receptor transcription pathway
GO function: DNA binding (IDA); RNA polymerase II activating transcription factor binding (IPI); RNA polymerase II core promoter sequence-specific DNA binding (IDA); RNA polymerase II distal enhancer sequence-specific DNA binding transcription factor activity (IDA); fatty acid binding (IEA); ligand-activated sequence-specific DNA binding RNA polymerase II transcription factor activity (IEA); sequence-specific DNA binding (IDA); sequence-specific DNA binding transcription factor activity (IDA); steroid hormone receptor activity (IEA); transcription regulatory region DNA binding (IDA); zinc ion binding (IEA)
GO process: SMAD protein signal transduction (IDA); blood coagulation (IEA); endocrine pancreas development (TAS); glucose homeostasis (IMP); lipid metabolic process (IMP); negative regulation of cell growth (IEA); negative regulation of cell proliferation (IEA); ornithine metabolic process (IEA); phospholipid homeostasis (IMP); positive regulation of cholesterol homeostasis (IMP); positive regulation of transcription from RNA polymerase II promoter (IDA); positive regulation of transcription, DNA-templated (IDA); regulation of gastrulation (IMP); regulation of insulin secretion (IMP); regulation of lipid metabolic process (IEA); regulation of transcription from RNA polymerase II promoter (IMP); regulation of transcription, DNA-templated (IMP); response to glucose (IMP); sex differentiation (IMP); signal transduction involved in regulation of gene expression (IDA); transcription from RNA polymerase II promoter (IDA); triglyceride homeostasis (IMP); xenobiotic metabolic process (IEA)
GO component: cytosol (TAS); nucleus (IDA)
Domains: Nuclear hormone receptor, ligand-binding; Nuclear hormone receptor, ligand-binding, core; Steroid hormone receptor; Transcription factor COUP; Zinc finger, NHR/GATA-type; Zinc finger, nuclear hormone receptor-type